Pathway figure: Strategies to overcome hypoxia-induced radioresistance
Paper: A Review of the Role of Hypoxia in Radioresistance in Cancer Therapy. Wafa Boulefour, et al. Med Sci Monit. 2021;27:e934116-1-e934116-7. PMC8573967, F1

Caption: Under hypoxic conditions, the HIF-1α subunit translocates to the nucleus and binds HIF-1β. This results in the transcriptional activation of many genes, which plays a role in tumor progression. Both HIF-1 and HIF-2 stimulate transcription of vascular endothelial growth factor (VEGF), a crucial regulator of vascular development. Different strategies have already been tested to overcome hypoxia-induced radioresistance. (1) The ESCALOX protocol concluded that dose escalation to large parts of the tumor was associated with the risk of more acute and late toxicity. (2) Stereotaxic body radiation therapy showed very encouraging results for very large unresectable tumors. (3) Accelerated radiotherapy induced tumor radiosensitivity. As perspective, in vitro TNP-470, an angiogenesis inhibitor, could increase tumor oxygenation and radiosensitivity. Likewise, HIF-2α (PT2385) inhibition enhanced radiation sensitivity in a cellular model of lung cancer by promoting apoptotic activity via the p53 pathway. The association of radiotherapy and TNP-470 and/or PT2385 should be investigated.
